2-methoxyestrone
Homo sapiens, Comparative Toxicogenomics Database, MeSH C003655

Interactions in context:
- [HSD17B2 protein results in increased metabolism of and results in decreased activity of 2-Methoxyestradiol] which results in increased chemical synthesis of 2-methoxyestrone (PMID 16397246)

Effects on cell and tissue processes:
- [Fingolimod Hydrochloride affects estrogen biosynthetic process] which results in increased abundance of 2-methoxyestrone, in Prostate, Cell Line, Tumor (PMID 29654831)
- [biochanin A results in increased estrogen catabolic process] which results in increased chemical synthesis of 2-methoxyestrone, in MCF-7 Cells (PMID 28985473)
- [formononetin results in increased estrogen catabolic process] which results in increased chemical synthesis of 2-methoxyestrone, in MCF-7 Cells (PMID 28985473)
- [Plant Extracts results in increased estrogen catabolic process] which results in increased chemical synthesis of 2-methoxyestrone, in MCF-7 Cells (PMID 28985473)
- [[6-prenylnaringenin co-treated with Estradiol] affects estrogen metabolic process] which results in increased abundance of 2-methoxyestrone, in MCF-7 Cells (PMID 32986415)
- [isoliquiritigenin results in increased estrogen metabolic process] which results in increased chemical synthesis of 2-methoxyestrone, in Mammary Glands, Human, Epithelial Cells, Cell Line (PMID 26134484)
- [licochalcone A results in decreased estrogen metabolic process] which results in decreased chemical synthesis of 2-methoxyestrone, in Mammary Glands, Human, Epithelial Cells, Cell Line (PMID 26134484)
- [[Plant Extracts co-treated with Estradiol] affects estrogen metabolic process] which results in increased abundance of 2-methoxyestrone, in MCF-7 Cells (PMID 32986415)
- [Plant Extracts results in decreased estrogen metabolic process] which results in decreased chemical synthesis of 2-methoxyestrone, in Mammary Glands, Human, Epithelial Cells, Cell Line (PMID 26134484)
- [[Tetrachlorodibenzodioxin co-treated with Estradiol] affects estrogen metabolic process] which results in increased abundance of 2-methoxyestrone, in MCF-7 Cells (PMID 32986415)
